Organism: Escherichia coli O9:H4 (strain HS)

Sub-pathway: dimethylallyl diphosphate from (2E)-4-hydroxy-3-methylbutenyl diphosphate
Step 1 of 1: 4-hydroxy-3-methylbut-2-enyl diphosphate reductase, gene ispH (EcHS_A0031), UniProt A7ZVX7, EC 1.17.7.4
  isopentenyl diphosphate + 2 oxidized [2Fe-2S]-[ferredoxin] + H2O = (2E)-4-hydroxy-3-methylbut-2-enyl diphosphate + 2 reduced [2Fe-2S]-[ferredoxin] + 2 H(+) [RHEA:24488]
  dimethylallyl diphosphate + 2 oxidized [2Fe-2S]-[ferredoxin] + H2O = (2E)-4-hydroxy-3-methylbut-2-enyl diphosphate + 2 reduced [2Fe-2S]-[ferredoxin] + 2 H(+) [RHEA:24825]
  Cofactors: [4Fe-4S] cluster
  Function: Catalyzes the conversion of 1-hydroxy-2-methyl-2-(E)-butenyl 4-diphosphate (HMBPP) into a mixture of isopentenyl diphosphate (IPP) and dimethylallyl diphosphate (DMAPP). Acts in the terminal step of the DOXP/MEP pathway for isoprenoid precursor biosynthesis.
  Evidence for the pathway: by sequence model

Sub-pathway: dimethylallyl diphosphate from isopentenyl diphosphate
Step 1 of 1: Isopentenyl-diphosphate Delta-isomerase, gene idi (EcHS_A3048), UniProt A8A430, EC 5.3.3.2
  isopentenyl diphosphate = dimethylallyl diphosphate [RHEA:23284]
  Cofactors: Mg(2+), Mn(2+)
  Location: Cytoplasm
  Function: Catalyzes the 1,3-allylic rearrangement of the homoallylic substrate isopentenyl (IPP) to its highly electrophilic allylic isomer, dimethylallyl diphosphate (DMAPP).
  Evidence for the pathway: by sequence model

Pathway: dimethylallyl diphosphate biosynthesis (isoprenoid biosynthesis) in Escherichia coli O9:H4 (strain HS).
